Hesperidin (part 2 of 2)
Rattus norvegicus, Comparative Toxicogenomics Database, MeSH D006569

- Hesperidin inhibits the reaction [[[Diethylnitrosamine co-treated with ferric nitrilotriacetate] results in decreased creatinine metabolic process] which results in increased abundance of Creatinine], in Serum (PMID 30098279)
- Hesperidin inhibits the reaction [[sodium arsenite affects creatinine metabolic process] which results in increased abundance of Creatinine], in Serum (PMID 30066062)
- Hesperidin inhibits the reaction [Finasteride results in increased D-glutamyltransferase activity], in Testis (PMID 33003968)
- Hesperidin results in increased D-glutamyltransferase activity, in Testis (PMID 33003968)
- Hesperidin results in increased gastric motility, in Stomach (PMID 31614129)
- Hesperidin inhibits the reaction [Acetic Acid results in decreased glutathione biosynthetic process], in Stomach (PMID 31095933)
- Hesperidin inhibits the reaction [[Carbon Tetrachloride co-treated with Diethylnitrosamine] results in decreased glutathione biosynthetic process], in Liver (PMID 28935427)
- [bisphenol A diglycidyl ether co-treated with Hesperidin] inhibits the reaction [[[Sodium Fluoride results in increased abundance of Fluorides] which affects glutathione metabolic process] which results in decreased abundance of Glutathione], in Brain (PMID 32627286)
- Hesperidin affects glutathione metabolic process, in Testis (PMID 33003968)
- [Hesperidin affects glutathione metabolic process] which results in decreased abundance of Glutathione, in Testis (PMID 33003968)
- Hesperidin inhibits the reaction [abamectin results in increased glutathione metabolic process], in Testis (PMID 34748272)
- Hesperidin inhibits the reaction [[abamectin results in increased glutathione metabolic process] which results in decreased abundance of Glutathione], in Testis (PMID 34748272)
- Hesperidin inhibits the reaction [[Chlorpyrifos affects glutathione metabolic process] which results in decreased abundance of Glutathione], in Liver (PMID 33908150)
- Hesperidin inhibits the reaction [[Chlorpyrifos affects glutathione metabolic process] which results in decreased abundance of Glutathione], in Kidney (PMID 33908150)
- Hesperidin inhibits the reaction [[Dichlorvos affects glutathione metabolic process] which results in decreased abundance of Glutathione], in Liver (PMID 39733793)
- Hesperidin inhibits the reaction [[Diethylnitrosamine co-treated with ferric nitrilotriacetate] results in increased glutathione metabolic process], in Kidney (PMID 30098279)
- Hesperidin inhibits the reaction [[[Diethylnitrosamine co-treated with ferric nitrilotriacetate] results in increased glutathione metabolic process] which results in decreased abundance of Glutathione], in Kidney (PMID 30098279)
- Hesperidin inhibits the reaction [[Finasteride affects glutathione metabolic process] which results in decreased abundance of Glutathione], in Testis (PMID 33003968, 38216069)
- Hesperidin inhibits the reaction [Isoproterenol results in increased glutathione metabolic process], in Heart (PMID 30623541)
- Hesperidin inhibits the reaction [[Isoproterenol results in increased glutathione metabolic process] which results in decreased abundance of Glutathione], in Heart (PMID 30623541)
- Hesperidin inhibits the reaction [[Paclitaxel affects glutathione metabolic process] which results in decreased abundance of Glutathione], in Testis (PMID 36966900)
- Hesperidin inhibits the reaction [[sodium arsenite affects glutathione metabolic process] which results in decreased abundance of Glutathione], in Liver (PMID 30066062)
- Hesperidin inhibits the reaction [[sodium arsenite affects glutathione metabolic process] which results in decreased abundance of Glutathione], in Kidney (PMID 30066062)
- Hesperidin inhibits the reaction [[Sodium Fluoride affects glutathione metabolic process] which results in decreased abundance of Glutathione], in Brain (PMID 35413380)
- Hesperidin inhibits the reaction [[[Sodium Fluoride results in increased abundance of Fluorides] which affects glutathione metabolic process] which results in decreased abundance of Glutathione], in Brain (PMID 32627286)
- Hesperidin inhibits the reaction [[Carbon Tetrachloride co-treated with Diethylnitrosamine] results in decreased glutathione peroxidase activity], in Liver (PMID 28935427)
- Hesperidin inhibits the reaction [Chlorpyrifos results in decreased glutathione peroxidase activity], in Liver (PMID 33908150)
- Hesperidin inhibits the reaction [Chlorpyrifos results in decreased glutathione peroxidase activity], in Kidney (PMID 33908150)
- Hesperidin inhibits the reaction [Diethylnitrosamine results in decreased glutathione peroxidase activity] (PMID 30779474)
- Hesperidin inhibits the reaction [Paclitaxel results in decreased glutathione peroxidase activity], in Testis (PMID 36966900)
- Hesperidin inhibits the reaction [sodium arsenite results in decreased glutathione peroxidase activity], in Liver (PMID 30066062)
- Hesperidin inhibits the reaction [sodium arsenite results in decreased glutathione peroxidase activity], in Kidney (PMID 30066062)
- Hesperidin inhibits the reaction [Sodium Fluoride results in decreased glutathione peroxidase activity], in Brain (PMID 35413380)
- Hesperidin inhibits the reaction [Acetic Acid results in decreased glutathione transferase activity], in Stomach (PMID 31095933)
- Hesperidin inhibits the reaction [[Carbon Tetrachloride co-treated with Diethylnitrosamine] results in decreased glutathione transferase activity], in Liver (PMID 28935427)
- Hesperidin inhibits the reaction [Finasteride results in decreased glutathione transferase activity], in Testis (PMID 33003968)
- Hesperidin results in increased glutathione transferase activity, in Testis (PMID 33003968)
- Hesperidin inhibits the reaction [[Dichlorvos affects hydrogen peroxide metabolic process] which results in increased abundance of Hydrogen Peroxide], in Liver (PMID 39733793)
- Hesperidin inhibits the reaction [Chlorpyrifos results in increased inflammatory response], in Liver (PMID 33908150)
- Hesperidin inhibits the reaction [Chlorpyrifos results in increased inflammatory response], in Kidney (PMID 33908150)
- Hesperidin results in increased intestinal motility, in Intestines (PMID 31614129)
- [Hesperidin co-treated with 2-chloro-5-nitrobenzanilide] inhibits the reaction [[Streptozocin co-treated with Isoproterenol] affects lactate dehydrogenase activity], in Myocardium (PMID 24954035)
- Hesperidin inhibits the reaction [Dichlorvos results in decreased lactate dehydrogenase activity], in Liver (PMID 39733793)
- Hesperidin inhibits the reaction [Dichlorvos results in increased lactate dehydrogenase activity], in Plasma (PMID 39733793)
- Hesperidin inhibits the reaction [Finasteride results in increased lactate dehydrogenase activity], in Testis (PMID 33003968)
- Hesperidin inhibits the reaction [[Streptozocin co-treated with Isoproterenol] affects lactate dehydrogenase activity], in Myocardium (PMID 24954035)
- Hesperidin results in increased lactate dehydrogenase activity, in Testis (PMID 33003968)
- Hesperidin inhibits the reaction [[Dichlorvos results in increased L-alanine:2-oxoglutarate aminotransferase activity] which results in increased activity of GPT protein], in Plasma (PMID 39733793)
- Hesperidin affects L-ascorbic acid metabolic process, in Testis (PMID 33003968)
- [Hesperidin affects L-ascorbic acid metabolic process] which results in decreased abundance of Ascorbic Acid, in Testis (PMID 33003968)
- Hesperidin inhibits the reaction [[Finasteride affects L-ascorbic acid metabolic process] which results in decreased abundance of Ascorbic Acid], in Testis (PMID 33003968)
- Hesperidin inhibits the reaction [Chlorpyrifos results in increased L-aspartate:2-oxoglutarate aminotransferase activity], in Serum (PMID 33908150)
- Hesperidin inhibits the reaction [Dichlorvos results in decreased L-aspartate:2-oxoglutarate aminotransferase activity], in Liver (PMID 39733793)
- Hesperidin inhibits the reaction [Dichlorvos results in increased L-aspartate:2-oxoglutarate aminotransferase activity], in Plasma (PMID 39733793)
- Hesperidin inhibits the reaction [sodium arsenite results in increased L-aspartate:2-oxoglutarate aminotransferase activity], in Serum (PMID 30066062)
- Hesperidin inhibits the reaction [[Diethylnitrosamine co-treated with ferric nitrilotriacetate] results in increased leukocyte chemotaxis involved in inflammatory response], in Kidney (PMID 30098279)
- [bisphenol A diglycidyl ether co-treated with Hesperidin] inhibits the reaction [[[Sodium Fluoride results in increased abundance of Fluorides] which affects lipid catabolic process] which results in increased abundance of Malondialdehyde], in Plasma (PMID 32627286)
- Hesperidin inhibits the reaction [Acetic Acid results in increased lipid catabolic process], in Stomach (PMID 31095933)
- Hesperidin inhibits the reaction [[Carbon Tetrachloride co-treated with Diethylnitrosamine] results in increased lipid catabolic process], in Liver (PMID 28935427)
- Hesperidin inhibits the reaction [[Chlorpyrifos affects lipid catabolic process] which results in increased abundance of Malondialdehyde], in Liver (PMID 33908150)
- Hesperidin inhibits the reaction [[Chlorpyrifos affects lipid catabolic process] which results in increased abundance of Malondialdehyde], in Kidney (PMID 33908150)
- Hesperidin inhibits the reaction [Diethylnitrosamine results in increased lipid catabolic process] (PMID 30779474)
- Hesperidin inhibits the reaction [[sodium arsenite affects lipid catabolic process] which results in increased abundance of Malondialdehyde], in Liver (PMID 30066062)
- Hesperidin inhibits the reaction [[sodium arsenite affects lipid catabolic process] which results in increased abundance of Malondialdehyde], in Kidney (PMID 30066062)
- Hesperidin inhibits the reaction [[Sodium Fluoride affects lipid catabolic process] which results in increased abundance of Malondialdehyde], in Brain (PMID 35413380)
- Hesperidin inhibits the reaction [[[Sodium Fluoride results in increased abundance of Fluorides] which affects lipid catabolic process] which results in increased abundance of Malondialdehyde], in Brain (PMID 32627286)
- Hesperidin inhibits the reaction [abamectin results in increased lipid oxidation], in Testis (PMID 34748272)
- Hesperidin inhibits the reaction [[abamectin results in increased lipid oxidation] which results in increased abundance of Malondialdehyde], in Testis (PMID 34748272)
- Hesperidin inhibits the reaction [[Dichlorvos results in increased lipid oxidation] which results in increased abundance of Malondialdehyde], in Liver (PMID 39733793)
- Hesperidin inhibits the reaction [Diethylhexyl Phthalate results in increased lipid oxidation], in Testis (PMID 32050098)
- Hesperidin inhibits the reaction [[Diethylhexyl Phthalate results in increased lipid oxidation] which results in increased abundance of Malondialdehyde], in Testis (PMID 32050098)
- Hesperidin inhibits the reaction [[Diethylnitrosamine co-treated with ferric nitrilotriacetate] results in increased lipid oxidation], in Kidney (PMID 30098279)
- Hesperidin inhibits the reaction [[[Diethylnitrosamine co-treated with ferric nitrilotriacetate] results in increased lipid oxidation] which results in increased abundance of Malondialdehyde], in Kidney (PMID 30098279)
- Hesperidin inhibits the reaction [Ethanol results in increased lipid oxidation], in Heart (PMID 30368987)
- Hesperidin inhibits the reaction [[Ethanol results in increased lipid oxidation] which results in increased abundance of Malondialdehyde], in Heart (PMID 30368987)
- Hesperidin inhibits the reaction [[Finasteride affects lipid oxidation] which results in increased abundance of Malondialdehyde], in Testis (PMID 38216069)
- Hesperidin inhibits the reaction [[Finasteride results in increased lipid oxidation] which results in increased abundance of Malondialdehyde], in Testis (PMID 33003968)
- Hesperidin inhibits the reaction [Isoproterenol results in increased lipid oxidation], in Heart (PMID 30623541)
- Hesperidin inhibits the reaction [[Isoproterenol results in increased lipid oxidation] which results in increased abundance of Malondialdehyde], in Heart (PMID 30623541)
- Hesperidin inhibits the reaction [[Paclitaxel results in increased lipid oxidation] which results in increased abundance of Malondialdehyde], in Testis (PMID 36966900)
- Hesperidin results in increased lipid oxidation, in Testis (PMID 33003968)
- [Hesperidin results in increased lipid oxidation] which results in increased abundance of Malondialdehyde, in Testis (PMID 33003968)
- Hesperidin inhibits the reaction [[Dichlorvos affects magnesium ion homeostasis] which results in decreased abundance of Magnesium], in Liver (PMID 39733793)
- Hesperidin inhibits the reaction [Nicotine results in increased membrane lipid catabolic process], in Plasma (PMID 17868207)
- Hesperidin inhibits the reaction [Nicotine results in increased membrane lipid catabolic process], in Lung (PMID 17868207)
- Hesperidin inhibits the reaction [Nicotine results in increased membrane lipid catabolic process], in Liver (PMID 17868207)
- Hesperidin inhibits the reaction [Nicotine results in increased membrane lipid catabolic process], in Kidney (PMID 17868207)
- Hesperidin inhibits the reaction [Paclitaxel results in increased membrane lipid catabolic process], in Liver (PMID 35921949)
- Hesperidin inhibits the reaction [Paclitaxel results in increased membrane lipid catabolic process], in Kidney (PMID 35921949)
- [bisphenol A diglycidyl ether co-treated with Hesperidin] inhibits the reaction [[Sodium Fluoride results in increased abundance of Fluorides] which results in decreased memory] (PMID 32627286)
- Hesperidin inhibits the reaction [[Sodium Fluoride results in increased abundance of Fluorides] which results in decreased memory] (PMID 32627286)
- Hesperidin inhibits the reaction [[Dichlorvos affects monoatomic anion homeostasis] which results in increased abundance of Bicarbonates], in Liver (PMID 39733793)
- Hesperidin inhibits the reaction [sodium arsenite results in increased necrotic cell death], in Hepatocytes (PMID 30066062)
- Hesperidin inhibits the reaction [sodium arsenite results in increased necrotic cell death], in Kidney Tubules, Epithelium (PMID 30066062)
- Hesperidin inhibits the reaction [abamectin results in increased negative regulation of glutathione peroxidase activity], in Testis (PMID 34748272)
- Hesperidin inhibits the reaction [Diethylhexyl Phthalate results in increased negative regulation of glutathione peroxidase activity], in Testis (PMID 32050098)
- Hesperidin inhibits the reaction [[Diethylnitrosamine co-treated with ferric nitrilotriacetate] results in increased negative regulation of glutathione peroxidase activity], in Kidney (PMID 30098279)
- Hesperidin inhibits the reaction [Diethylhexyl Phthalate results in increased negative regulation of organ growth], in Testis (PMID 32050098)
- Hesperidin inhibits the reaction [Ethanol results in increased negative regulation of organ growth], in Heart (PMID 30368987)
- Hesperidin inhibits the reaction [abamectin results in increased negative regulation of superoxide dismutase activity], in Testis (PMID 34748272)
- Hesperidin inhibits the reaction [Diethylhexyl Phthalate results in increased negative regulation of superoxide dismutase activity], in Testis (PMID 32050098)
- Hesperidin inhibits the reaction [[Diethylnitrosamine co-treated with ferric nitrilotriacetate] results in increased negative regulation of superoxide dismutase activity], in Kidney (PMID 30098279)
- Hesperidin inhibits the reaction [Isoproterenol results in increased negative regulation of superoxide dismutase activity], in Heart (PMID 30623541)
- Hesperidin inhibits the reaction [Isoproterenol results in increased negative regulation of systemic arterial blood pressure], in Cardiovascular System (PMID 30623541)
- Hesperidin inhibits the reaction [Diethylhexyl Phthalate results in increased negative regulation of testosterone secretion], in Serum (PMID 32050098)
- Hesperidin inhibits the reaction [Dextran Sulfate results in increased nitric oxide biosynthetic process], in Colon (PMID 30811821)
- Hesperidin inhibits the reaction [Diethylnitrosamine results in increased nitric oxide biosynthetic process] (PMID 30779474)
- Hesperidin inhibits the reaction [[Dichlorvos affects nitric oxide metabolic process] which results in increased abundance of Nitric Oxide], in Liver (PMID 39733793)
- Hesperidin inhibits the reaction [Sodium Fluoride results in decreased phosphatidylinositol 3-kinase activity], in Brain (PMID 35413380)
- Hesperidin inhibits the reaction [[Dichlorvos affects phospholipid metabolic process] which results in increased abundance of Phospholipids], in Liver (PMID 39733793)
- Hesperidin inhibits the reaction [Isoproterenol results in increased positive regulation of apoptotic process], in Heart (PMID 30623541)
- Hesperidin inhibits the reaction [Isoproterenol results in increased positive regulation of cellular extravasation], in Heart, Leukocytes (PMID 30623541)
- Hesperidin results in increased positive regulation of glutathione peroxidase activity, in Testis (PMID 34748272)
- Hesperidin inhibits the reaction [Isoproterenol results in increased positive regulation of heart rate], in Heart (PMID 30623541)
- Hesperidin inhibits the reaction [Isoproterenol results in increased positive regulation of inflammatory response], in Heart (PMID 30623541)
- Hesperidin inhibits the reaction [Isoproterenol results in increased positive regulation of JNK cascade], in Heart (PMID 30623541)
- Hesperidin results in increased positive regulation of lysosome organization, in Heart (PMID 30368987)
- Hesperidin inhibits the reaction [Isoproterenol results in increased positive regulation of necrotic cell death], in Myocytes, Cardiac (PMID 30623541)
- Hesperidin inhibits the reaction [[Diethylnitrosamine co-treated with ferric nitrilotriacetate] results in increased positive regulation of prostaglandin secretion], in Serum (PMID 30098279)
- Hesperidin inhibits the reaction [[[Diethylnitrosamine co-treated with ferric nitrilotriacetate] results in increased positive regulation of prostaglandin secretion] which results in increased secretion of Dinoprostone], in Serum (PMID 30098279)
- Hesperidin inhibits the reaction [[Isoproterenol results in increased positive regulation of response to wounding] which results in increased positive regulation of protein secretion], in Heart (PMID 30623541)
- Hesperidin inhibits the reaction [Isoproterenol results in increased positive regulation of response to wounding], in Heart (PMID 30623541)
- Hesperidin inhibits the reaction [[Dichlorvos affects potassium ion homeostasis] which results in increased abundance of Potassium], in Liver (PMID 39733793)
- [bisphenol A diglycidyl ether co-treated with Hesperidin] inhibits the reaction [[Sodium Fluoride results in increased abundance of Fluorides] which results in decreased psychomotor behavior] (PMID 32627286)
- Hesperidin inhibits the reaction [[Sodium Fluoride results in increased abundance of Fluorides] which results in decreased psychomotor behavior] (PMID 32627286)
- Hesperidin inhibits the reaction [Dichlorvos results in decreased P-type sodium:potassium-exchanging transporter activity], in Liver (PMID 39733793)
- [bisphenol A diglycidyl ether co-treated with Hesperidin] inhibits the reaction [[[Sodium Fluoride results in increased abundance of Fluorides] which affects reactive oxygen species metabolic process] which results in increased abundance of Reactive Oxygen Species], in Brain (PMID 32627286)
- [bisphenol A diglycidyl ether co-treated with Hesperidin] inhibits the reaction [[[Sodium Fluoride results in increased abundance of Fluorides] which affects reactive oxygen species metabolic process] which results in increased abundance of Reactive Oxygen Species], in Plasma (PMID 32627286)
- Hesperidin inhibits the reaction [[[Sodium Fluoride results in increased abundance of Fluorides] which affects reactive oxygen species metabolic process] which results in increased abundance of Reactive Oxygen Species], in Brain (PMID 32627286)
- Hesperidin inhibits the reaction [[[Sodium Fluoride results in increased abundance of Fluorides] which affects reactive oxygen species metabolic process] which results in increased abundance of Reactive Oxygen Species], in Plasma (PMID 32627286)
- Hesperidin inhibits the reaction [[Dichlorvos affects sodium ion homeostasis] which results in increased abundance of Sodium], in Liver (PMID 39733793)
- Hesperidin affects spermatogenesis, in Testis (PMID 33003968)
- Hesperidin inhibits the reaction [Diethylhexyl Phthalate results in decreased spermatogenesis], in Seminiferous Tubules (PMID 32050098)
- Hesperidin inhibits the reaction [Finasteride affects spermatogenesis], in Testis (PMID 33003968)
- Hesperidin inhibits the reaction [Finasteride affects spermatogenesis], in Epididymis (PMID 38216069)
- Hesperidin inhibits the reaction [Paclitaxel results in decreased spermatogenesis], in Seminiferous Tubules, Spermatozoa (PMID 36966900)
- Hesperidin inhibits the reaction [Finasteride results in decreased sperm motility], in Epididymis (PMID 33003968, 38216069)
- Hesperidin results in decreased sperm motility, in Epididymis (PMID 33003968)
- Hesperidin inhibits the reaction [Acetic Acid results in increased superoxide dismutase activity], in Stomach (PMID 31095933)
- Hesperidin inhibits the reaction [[Carbon Tetrachloride co-treated with Diethylnitrosamine] results in decreased superoxide dismutase activity], in Liver (PMID 28935427)
- Hesperidin inhibits the reaction [Chlorpyrifos results in decreased superoxide dismutase activity], in Liver (PMID 33908150)
- Hesperidin inhibits the reaction [Chlorpyrifos results in decreased superoxide dismutase activity], in Kidney (PMID 33908150)
- Hesperidin inhibits the reaction [Dextran Sulfate results in decreased superoxide dismutase activity], in Colon (PMID 30811821)
- Hesperidin inhibits the reaction [Dichlorvos results in decreased superoxide dismutase activity], in Liver (PMID 39733793)
- Hesperidin inhibits the reaction [Finasteride results in decreased superoxide dismutase activity], in Testis (PMID 33003968)
- Hesperidin inhibits the reaction [Paclitaxel results in decreased superoxide dismutase activity], in Testis (PMID 36966900)
- Hesperidin inhibits the reaction [sodium arsenite results in decreased superoxide dismutase activity], in Liver (PMID 30066062)
- Hesperidin inhibits the reaction [sodium arsenite results in decreased superoxide dismutase activity], in Kidney (PMID 30066062)
- Hesperidin inhibits the reaction [Sodium Fluoride results in decreased superoxide dismutase activity], in Brain (PMID 35413380)
- Hesperidin results in decreased superoxide dismutase activity, in Testis (PMID 33003968)
- Hesperidin affects swimming behavior (PMID 31614129)
- Hesperidin results in decreased triglyceride biosynthetic process, in Plasma (PMID 21820093)
- Hesperidin inhibits the reaction [[Dichlorvos affects triglyceride metabolic process] which results in decreased abundance of Triglycerides], in Liver (PMID 39733793)
- Hesperidin inhibits the reaction [[Diethylnitrosamine co-treated with ferric nitrilotriacetate] results in decreased urate metabolic process], in Serum (PMID 30098279)
- Hesperidin inhibits the reaction [[[Diethylnitrosamine co-treated with ferric nitrilotriacetate] results in decreased urate metabolic process] which results in increased abundance of Urea], in Serum (PMID 30098279)
- Hesperidin inhibits the reaction [[Chlorpyrifos affects urea metabolic process] which results in increased abundance of Urea], in Serum (PMID 33908150)
- Hesperidin inhibits the reaction [[sodium arsenite affects urea metabolic process] which results in increased abundance of Urea], in Serum (PMID 30066062)
